MNXR100060: Glycolaldehyde dehydrogenase

Reaction: NADH + 2 H(+) + glycolate = glycolaldehyde + NAD(+) + H2O
Mass and charge balanced.
EC numbers: 1.2.1; 1.2.1.19 (aminobutyraldehyde dehydrogenase); 1.2.1.21 (glycolaldehyde dehydrogenase); 1.2.1.3 (aldehyde dehydrogenase (NAD(+))); 1.2.1.4 (aldehyde dehydrogenase (NADP(+))); 1.2.1.5 (aldehyde dehydrogenase [NAD(P)(+)]); 1.2.1.69 (fluoroacetaldehyde dehydrogenase)

The same reaction in each source database:
- BiGG GCALDD (Glycolaldehyde dehydrogenase): Glycolate C2H3O3 + 2 H+ + Nicotinamide adenine dinucleotide - reduced = Glycolaldehyde + H2O H2O + Nicotinamide adenine dinucleotide
- BiGG GCALDDm (Glycolaldehyde dehydrogenase, mitochondrial): 2 H+ + Nicotinamide adenine dinucleotide - reduced + Glycolate C2H3O3 = Glycolaldehyde + H2O H2O + Nicotinamide adenine dinucleotide
- KEGG R01333 (glycolaldehyde:NAD+ oxidoreductase): Glycolaldehyde + NAD+ + H2O <=> Glycolate + NADH + H+
- MetaCyc GLYCOLALD-DEHYDROG-RXN: glycolaldehyde + H2O + NAD+ => glycolate + NADH + 2 H+
- Rhea 20001: glycolaldehyde + NAD(+) + H2O = glycolate + NADH + 2 H(+)
- SABIO-RK 434: NAD+ + H2O + Glycolaldehyde = NADH + H+ + Glycolate
- ModelSEED rxn00979 (glycolaldehyde:NAD+ oxidoreductase; Glycolaldehyde dehydrogenase; Glycolaldehydedehydrogenase; R01333; glycol aldehyde dehydrogenase; glycolaldehyde dehydrogenase): H2O + NAD + Glycolaldehyde = NADH + 2 H+ + Glycolate
- ModelSEED rxn31785 (Glycolaldehyde dehydrogenase; Glycolaldehydedehydrogenase; glycol aldehyde dehydrogenase; glycolaldehyde dehydrogenase; glycolaldehyde:NAD+ oxidoreductase; rxn355_m): H2O + NAD + Glycolaldehyde = NADH + 2 H+ + Glycolate
- VMH GCALDD: Water + Nicotinamide adenine dinucleotide + glycolaldehyde => 2 h + Nicotinamide adenine dinucleotide - reduced + glycolate
- VMH GCALDDm: Water + Nicotinamide adenine dinucleotide + glycolaldehyde => 2 h + Nicotinamide adenine dinucleotide - reduced + glycolate
- VMH GCALDDr: Water + Nicotinamide adenine dinucleotide + glycolaldehyde => 2 h + Nicotinamide adenine dinucleotide - reduced + glycolate
